L-cysteine biosynthesis in Bacillus pumilus (strain SAFR-032)

Class: Amino-acid biosynthesis

Sub-pathway: L-cysteine from L-serine
Step 1 of 2: Serine acetyltransferase, gene cysE (BPUM_0078), UniProt A8F961, EC 2.3.1.30
  L-serine + acetyl-CoA = O-acetyl-L-serine + CoA [RHEA:24560]
  Regulation: Inhibited by cysteine.
  Location: Cytoplasm
  Function: Catalyzes the acetylation of serine by acetyl-CoA to produce O-acetylserine (OAS).
  Evidence for the pathway: by similarity
